Curated chemical-gene interactions, Comparative Toxicogenomics Database
Organism: organism not stated

The compound results in decreased activity of protein:
- GART (PMID 21879757)

Compound: 6R-2',5'-thienyl-5,10-dideazatetrahydrofolic acid (MeSH C105065)
